# arogenate dehydrogenase (NADP+)
KEGG ortholog K15226
Symbol: tyrAa
EC: 1.3.1.78

## Reactions catalysed
* L-Arogenate + NADP+ <=> L-Tyrosine + CO2 + NADPH + H+ (R00733)

## Pathways
* Phenylalanine, tyrosine and tryptophan biosynthesis (map00400)
* Metabolic pathways (map01100)
* Biosynthesis of secondary metabolites (map01110)

## Functional classification
* Enzymes > 1. Oxidoreductases > 1.3  Acting on the CH-CH group of donors > 1.3.1  With NAD+ or NADP+ as acceptor > 1.3.1.78  arogenate dehydrogenase (NADP+)

## Genes in model organisms
* Synechocystis sp. PCC 6803: tyrA

## Cross-references
* COG: COG0287
* GO: 0033730

## References
* Bonner CA et al. A core catalytic domain of the TyrA protein family: arogenate dehydrogenase from Synechocystis. Biochem J 382:279-91 (2004) doi:10.1042/BJ20031809
